PUF3 (SGD:S000003936)
Organism: Saccharomyces cerevisiae S288C
Type: Gene Ontology causal activity model

Annotated activities:
- PUF3 has mRNA binding [high throughput direct assay: PMID 23222640]
- PUF3 acts in nuclear-transcribed mRNA catabolic process, deadenylation-dependent decay [mutant phenotype: PMID 11101532]
- PUF3 acts in nuclear-transcribed mRNA catabolic process [direct assay: PMID 16317069]
- PUF3 acts in positive regulation of translation (part of cellular response to glucose starvation) [mutant phenotype: PMID 26051939]
- PUF3 acts in mitochondrion organization [mutant phenotype: PMID 17210948]
- PUF3 acts in regulation of ubiquinone biosynthetic process [mutant phenotype: PMID 29248374]
- PUF3 acts in intracellular mRNA localization [mutant phenotype: PMID 18523582]
- PUF3 acts in mitochondrion localization [mutant phenotype: PMID 17210948]
- PUF3 acts in aerobic respiration [mutant phenotype: PMID 17210948]
Other statements:
- PUF3 (located in cytoplasm) [direct assay: PMID 12730603]
- PUF3 (located in cytoplasmic side of mitochondrial outer membrane) [direct assay: PMID 17210948]